Beauvericin, a Bioactive Compound Produced by Fungi: A Short Review
Beauvericin, a Bioactive Compound Produced by Fungi: A Short Review. Qinggui Wang, et al. Molecules. 2012 Mar;17(3):2367-2377. PMC6269041, F3

A, Beauvericin biosynthesis pathway; B, The specific substeps of the key step ( represents the beauvericin synthetase; the dashed frame indicates the key step of beauvericin synthesis); C, The possible structure of the beauvericin synthetase (E1 is the D-HYIV module; E2 is the L-Phe module; SH1,2,3 are the 4'-phosphopantetheine residues corresponding to D-HYIV, L-Phe, and the linear hexadepsipeptide acceptor; M is the N-methyltransferase domain; Cy is the cyclization cavity).
